# NR0B2-THRA complex

Organism: Homo sapiens
Source: CORUM
Cell line: in vitro
Purification: gst pull down
Reference: PMID 8650544

Interaction between THRA and NR0B2 is strongly dependent on thyroid hormone.

Subunits (2):
- NR0B2 (nuclear receptor subfamily 0 group B member 2): Nuclear receptor subfamily 0 group B member 2
- THRA (thyroid hormone receptor alpha): Thyroid hormone receptor alpha

Synonyms: SHP-THRA complex
Functions: nucleus; regulation of DNA-templated transcription; response to thyroid hormone
Drugs: Using GST pulldown experiments, it was shown that liothyronine (T3) increases the formation of the NR0B2-THRA complex (PMID: 8650544).
